Pathway figure: Activation of the cGAS-STING pathway in CRC can augment innate immune responses
Paper: The role of cGAS-STING signaling in the liver and gastrointestinal system: from signaling networks to target intervention. Zhengli Tan, et al. Front Immunol. 2025;16(NA). PMC12484178, F5

Caption: Activation of the cGAS-STING pathway in CRC can augment innate immune responses. RT and administration of TOPI inhibitors induce tumor damage, resulting in the release of dsDNA, which subsequently activates the cGAS-STING pathway. This activation enhances the infiltration of CD4+ T cells, CD8+ T cells, and DCs into the TME
